CLINT1 (Homo sapiens): relations recorded in PhosphoSitePlus

CLINT1 has its phosphorylation controlled by BMP2K [PMID 19276368, 19901323, 21712546, 21983960, 23312004, 23749302 and 2 more].